# PRKAG1 (protein kinase AMP-activated non-catalytic subunit gamma 1)

Organism: Homo sapiens
Source: CollecTRI2
Regulator class: other regulator or complex
Content: signed links from curated resources and from text mining of abstracts (ExTRI2); counts in brackets are statements of an increase or a decrease

Activated targets (2):
- FLCN (folliculin): GOA
- FNIP1 (folliculin interacting protein 1): GOA
